RHEA:40723: (9E)-octadecenoyl-CoA + H2O = (9E)-octadecenoate + CoA + H(+)

Left side:
- (9E)-octadecenoyl-CoA [trans-9-octadecenoyl-CoA(4−)]: CHEBI:77537; formula C39H64N7O17P3S, charge -4; SMILES CCCCCCCC/C=C/CCCCCCCC(=O)SCCNC(=O)CCNC(=O)[C@H](O)C(C)(C)COP(=O)([O-])OP(=O)([O-])OC[C@H]1O[C@@H](n2cnc3c(N)ncnc32)[C@H](O)[C@@H]1OP(=O)([O-])[O-]
- H2O [water]: CHEBI:15377; formula H2O, charge 0; SMILES O
Right side:
- (9E)-octadecenoate [elaidate]: CHEBI:30825; formula C18H33O2, charge -1; SMILES CCCCCCCC/C=C/CCCCCCCC(=O)[O-]
- CoA [coenzyme A(4−)]: CHEBI:57287; formula C21H32N7O16P3S, charge -4; SMILES CC(C)(COP(=O)([O-])OP(=O)([O-])OC[C@H]1O[C@@H](n2cnc3c(N)ncnc32)[C@H](O)[C@@H]1OP(=O)([O-])[O-])[C@@H](O)C(=O)NCCC(=O)NCCS
- H(+) [hydron]: CHEBI:15378; formula H, charge 1; SMILES [H+]
Reaction SMILES (left to right): CCCCCCCC/C=C/CCCCCCCC(=O)SCCNC(=O)CCNC(=O)[C@H](O)C(C)(C)COP(=O)([O-])OP(=O)([O-])OC[C@H]1O[C@@H](N2C=NC3=C2N=CN=C3N)[C@H](O)[C@@H]1OP(=O)([O-])[O-].[H]O[H]>>CCCCCCCC/C=C/CCCCCCCC(=O)[O-].CC(C)(COP(=O)([O-])OP(=O)([O-])OC[C@H]1O[C@@H](N2C=NC3=C2N=CN=C3N)[C@H](O)[C@@H]1OP(=O)([O-])[O-])[C@@H](O)C(=O)NCCC(=O)NCCS.[H+]
Status: approved, chemically balanced.
Gene Ontology function: GO:0052816 long-chain fatty acyl-CoA hydrolase activity
Specific form of: a long-chain fatty acyl-CoA + H2O = a long-chain fatty acid + CoA + H(+) (RHEA:67680)

Enzymes curated in Swiss-Prot (6 proteins, 3 organisms):
- Homo sapiens (Human): ACOT2, Acyl-coenzyme A thioesterase 2, mitochondrial (P49753; physiological direction left-to-right; experimental; PMID:16940157); ACOT1, Acyl-coenzyme A thioesterase 1 (Q86TX2; physiological direction left-to-right; experimental; PMID:16940157)
- Mus musculus (Mouse): Acot1, Acyl-coenzyme A thioesterase 1 (O55137; physiological direction left-to-right; experimental; PMID:11694534); Acot2, Acyl-coenzyme A thioesterase 2, mitochondrial (Q9QYR9; physiological direction left-to-right; by similarity)
- Rattus norvegicus (Rat): Acot2, Acyl-coenzyme A thioesterase 2, mitochondrial (O55171; physiological direction left-to-right; by similarity); Acot1, Acyl-coenzyme A thioesterase 1 (O88267; physiological direction left-to-right; by similarity)

Literature: PMID:16940157
